Organism: Rhodopirellula baltica (strain DSM 10527 / NCIMB 13988 / SH1)

Member: Elongation factor P, gene efp (RB1213), UniProt Q7UXN7
  Location: Cytoplasm
  Function: Involved in peptide bond synthesis. Stimulates efficient translation and peptide-bond synthesis on native or reconstituted 70S ribosomes in vitro. Probably functions indirectly by altering the affinity of the ribosome for aminoacyl-tRNA, thus increasing their reactivity as acceptors for peptidyl transferase.
  Evidence for the pathway: by sequence model

Pathway: polypeptide chain elongation (protein biosynthesis) in Rhodopirellula baltica (strain DSM 10527 / NCIMB 13988 / SH1).
